Pathway: AMP biosynthesis via salvage pathway
Organism: Cupriavidus pinatubonensis (strain JMP 134 / LMG 1197) (Cupriavidus necator (strain JMP 134))

Class: Purine metabolism

Sub-pathway: AMP from ADP
Step 1 of 1: Adenylate kinase, gene adk (Reut_A0590), UniProt Q475G1, EC 2.7.4.3
  AMP + ATP = 2 ADP [RHEA:12973]
  Location: Cytoplasm
  Evidence for the pathway: by sequence model

Sub-pathway: AMP from adenine
Step 1 of 1: Adenine phosphoribosyltransferase, gene apt (Reut_A0363), UniProt Q476D8, EC 2.4.2.7
  AMP + diphosphate = 5-phospho-alpha-D-ribose 1-diphosphate + adenine [RHEA:16609]
  Location: Cytoplasm
  Evidence for the pathway: by sequence model
